Pathway figure: Estrogen’s Place in the Family of Synaptic Modulators
Paper: Estrogen’s Place in the Family of Synaptic Modulators. Enikö A. Kramár, et al. Mol Cell Pharmacol. 2009 Jan 1;1(5):258-262. PMC2858427, Figure 1
Possible Homo sapiens genes, matched automatically to the figure's text: PAK3, BDNF, CFL2, RHOG, ROCK2, CFL1, PAK5, PAK2, PAK6, RAC1, DSTN, PAK1, LIMK1, ROCK1, PAK4, RHOA, RAC3, RAC2

Caption: Glutamate and three synaptic modulators (BDNF, estrogen, and adenosine) are released from the axon terminal (green) by patterned afferent activity. Adenosine binds to A1 and A2 receptors (black), estrogen to Erβ receptors (gray), and BDNF to TrkB receptors (white). The A1 receptors inhibit (red arrow) RhoA, but not Rac and Cdc42, activity. BDNF and E2 both stimulate (green arrows) RhoA; note that the former but not the latter also stimulates Rac. RhoA initiates a signaling cascade that involves activation of ROCK and its target LIM kinase; the latter phosphorylates and thereby inactivates (circle) cofilin, a constitutively active protein that blocks filament assembly. The RhoA pathway (cascade 1) thus removes a major barrier to actin polymerization. The resultant cytoskeletal changes are hypothesized to cause a modest increase in synaptic responses mediated by post-synaptic glutamate receptors (orange icons). Rac activates p21-activated kinase (PAK), which, through poorly understood mechanisms, stabilizes the newly formed filaments (cascade 2). Failure to engage the second pathway explains why estrogen’s effects reverse upon washout. LTP induction activates both cascades; estrogen’s positive activation on the first of these provides a route whereby the hormone enhances the potentiation effect. Also present are synaptic adhesion receptors, including integrins (blue). Glutamate receptors appear to activate integrins by causing the release of factors that stimulate extracellular proteases that create appropriate ligands (). Integrins also promote filament assembly and stabilization (). In all, estrogen is proposed to be a member of a family of synaptic modulatory factors whose receptors interact with other classes of receptors to regulate the local cytoskeleton and synaptic plasticity.
